MNXR111852: R08299

Reaction: 2,6-dimethylaniline (MNXM2917) = glycinexylidide (MNXM7398)
Not balanced or not checked.

The same reaction in each source database:
- KEGG R08299: Glycinexylidide <=> 2,6-Dimethylaniline
- ModelSEED rxn11827 (R08299): GX = 2,6-DMA
